Target: TCAF2
Organism: Homo sapiens
Identifier: A6NFQ2
Protein name: TRPM8 channel-associated factor 2

Regulation collected from pathway and interaction resources:
- AR (Androgen receptor) regulates transcription of TCAF2 [HTRIdb; PMID 20610535]
- E2F4 (Transcription factor E2F4) regulates transcription of TCAF2 [HTRIdb; PMID 17531812]
- FOXP3 (Forkhead box protein P3) regulates transcription of TCAF2 [HTRIdb; PMID 20554955]

Intercellular roles and location: intracellular, plasma membrane